Organism: Homo sapiens
Source: CORUM
Cell line: in vitro; human ML1 (myeloid leukemia) cells
Purification: coimmunoprecipitation
Reference: PMID 8423786

Subunits (2):
- CCNA2 (cyclin A2): Cyclin-A2
- CDK1 (cyclin dependent kinase 1): Cyclin-dependent kinase 1

Complex: CCNA2-CDK1 complex
Functions: cell cycle
